Possible Homo sapiens genes, matched automatically to the figure's text: PNPLA3, PFKL, PKM, GLI2, AREG, FOXF1

Caption: PNPLA3 I148M promotes activation of HH signaling and its downstream target Yap. Summary scheme representing the major molecular steps characterizing the phenotype of I148M HSCs. The presence of the PNPLA3 genetic variant leads to disturbed PPARγ and LXR signaling (accumulation of total cholesterol = TC and free cholesterol = FC), resulting in activation of Hedgehog (HH) and Yap signaling and an increase in anaerobic metabolism (higher ECAR and diminished expression of GLUT1, PFKL, PKM). Both TGF-β and Leptin induce expression of Yap, as a target of the HH pathway, and its downstream effectors (Vimentin, FOXF1, AREG, CCND1). Inhibition of Yap by Rosiglitazone leads to decreased Yap transcriptional activity in HSCs carrying PNPLA3 I148M.
Paper: PNPLA3 I148M Up-Regulates Hedgehog and Yap Signaling in Human Hepatic Stellate Cells. Francesca Virginia Bruschi, et al. Int J Mol Sci. 2020 Nov;21(22):8711. PMC7698885, Figure 6
Pathway figure: PNPLA3 I148M promotes activation of HH signaling and its downstream target Yap
